NAT9 (N-acetyltransferase 9 (GCN5-related, putative))
Signalling relations curated in SPIKE. Organism: Homo sapiens.

- Interacts with: ENO2 (IP) [PMID 16169070]; CRMP1 (IP) [PMID 16169070]; ERG28 (IP) [PMID 16169070]; CEP126 (Y2H) [PMID 16169070, 17145710]; LUC7L2 (IP) [PMID 16169070]